Left side:
- lutein: CHEBI:28838; formula C40H56O2, charge 0; SMILES CC1=C[C@H](O)CC(C)(C)[C@H]1/C=C/C(C)=C/C=C/C(C)=C/C=C/C=C(C)/C=C/C=C(C)/C=C/C1=C(C)C[C@@H](O)CC1(C)C
- O2 [dioxygen]: CHEBI:15379; formula O2, charge 0; SMILES O=O
Right side:
- (3R,6R)-3-hydroxy-10'-apo-alpha-carotenal [(3R,6R)-3-hydroxy-10'-apo-α-carotenal]: CHEBI:177903; formula C27H36O2, charge 0; SMILES CC1=C[C@H](O)CC(C)(C)[C@H]1/C=C/C(C)=C/C=C/C(C)=C/C=C/C=C(C)/C=C/C=O
- (3R)-hydroxy-beta-ionone [(3R)-hydroxy-β-ionone]: CHEBI:53173; formula C13H20O2, charge 0; SMILES CC(=O)/C=C/C1=C(C)C[C@@H](O)CC1(C)C
Reaction SMILES (left to right): CC1=C[C@H](O)CC(C)(C)[C@H]1/C=C/C(C)=C/C=C/C(C)=C/C=C/C=C(C)/C=C/C=C(C)/C=C/C1=C(C)C[C@@H](O)CC1(C)C.O=O>>[H]C(=O)/C=C/C(C)=C/C=C/C=C(C)/C=C/C=C(C)/C=C/[C@H]1C(C)=C[C@H](O)CC1(C)C.CC(=O)/C=C/C1=C(C)C[C@@H](O)CC1(C)C
Status: approved, chemically balanced.

Enzymes curated in Swiss-Prot (5 proteins, 5 organisms):
- Mus musculus (Mouse): Bco2, Carotenoid-cleaving dioxygenase, mitochondrial (Q99NF1; physiological direction left-to-right; experimental; PMID:21106934)
- Mustela putorius furo (European domestic ferret) (Mustela furo): BCO2, Carotenoid-cleaving dioxygenase, mitochondrial (Q6QT07; physiological direction left-to-right; experimental; PMID:21081106)
- Homo sapiens (Human): BCO2, Carotenoid-cleaving dioxygenase, mitochondrial (Q9BYV7; physiological direction left-to-right; by similarity)
- Macaca fascicularis (Crab-eating macaque) (Cynomolgus monkey): BCO2, Carotenoid-cleaving dioxygenase, mitochondrial (Q8HXG8; physiological direction left-to-right; by similarity)
- Pongo abelii (Sumatran orangutan) (Pongo pygmaeus abelii): BCO2, Carotenoid-cleaving dioxygenase, mitochondrial (Q5RF16; physiological direction left-to-right; by similarity)

Literature: PMID:21106934, PMID:21081106

These participants make up RHEA:68432: lutein + O2 = (3R,6R)-3-hydroxy-10'-apo-alpha-carotenal + (3R)-hydroxy-beta-ionone
